Relations of Homo sapiens ACSM3 in HumanCyc, through Pathway Commons
The pairs below are inferred automatically from reactions and complexes. Any citations are for those, not for the pair itself.

ACSM3 catalyses a step that follows the step catalysed by AANAT [PMID 10722724, 13084583]; ABHD5; ACAA1; ACAT1 [PMID 17371050]; ACAT2 [PMID 15733928]; ACOT1 [PMID 16940157]; ACOT12; ACOT2 [PMID 16940157]; ACOT4 [PMID 16940157]; ACOT7; ACOT8; ACOT9; AGPAT1 [PMID 838734]; AGPAT2; AGPAT3; AGPAT4; AGPAT5; ALAS1 [PMID 2095458]; ALAS2 [PMID 2095458]; AWAT1; AWAT2; BAAT; CERS1 [PMID 9872981]; CERS2 [PMID 18165233, 20110363]; CERS3 [PMID 22038835].
ACSM3 catalyses a step that follows the step catalysed by CERS4 [PMID 12912983]; CERS5 [PMID 16100120]; CERS6 [PMID 15823095, 25295788]; CHAT; CLYBL [PMID 24334609]; COASY [PMID 11923312]; CPT1A [PMID 29425493]; CPT1B [PMID 9344464]; CPT1C; CPT2 [PMID 1528846]; CRAT [PMID 12526798]; CROT [PMID 10486279]; DGAT1; DGAT2; DLAT [PMID 2198287]; ELOVL1 [PMID 23689133]; ELOVL2 [PMID 12371743]; ELOVL4 [PMID 18329855]; ELOVL6 [PMID 11567032]; FAAH [PMID 9122178, 9822713]; FAR1 [PMID 15220348]; FAR2; FASN [PMID 7567999]; GCAT; GLYAT.
ACSM3 catalyses a step that follows the step catalysed by GLYATL1; GLYATL2; GNPAT [PMID 9536089]; GNPNAT1; GPAM; GPAT2; GPAT3; GPAT4; HGSNAT; HIBCH [PMID 13457352]; HMGCR [PMID 10698924]; HMGCS1 [PMID 7913309]; HMGCS2 [PMID 7893153]; KAT2A [PMID 29211711]; LCLAT1; LPCAT1; LPCAT2; LPCAT3; LPCAT4; LRAT; MBOAT1; MBOAT2; MBOAT7; MOGAT1; MOGAT2.
ACSM3 catalyses a step that follows the step catalysed by MOGAT3; NAA20 [PMID 18570629]; NAA25 [PMID 18570629]; NAGS [PMID 7126172]; NAT1; NAT2; NAT8; NMT1; NMT2; SAT1 [PMID 7873553]; SAT2; SOAT1 [PMID 9020103, 9857049]; SOAT2 [PMID 9756920]; SPTLC1 [PMID 9363775]; SPTLC2 [PMID 9363775]; SPTLC3 [PMID 9363775]; SPTSSA [PMID 9363775].
ACSM3 catalyses a step that precedes the step catalysed by AK1; AK2; AK3 [PMID 218813, 7907320, 11470804, 11772874, 17278971, 18192838]; AK4; AK5 [PMID 10215863]; AK7; AK8; AMPD1; AMPD2 [PMID 7646062, 15646034]; AMPD3; NT5C1A [PMID 8967393, 11133996]; NT5C1B; NT5C2; NT5C3A; NT5E; SOAT1 [PMID 9020103].